2-carboxyl-cerotoyl-CoA (cpd26582) in ModelSEED biochemistry

formula C48H81N7O19P3S, charge -5, mass 1189.0; SMILES CCCCCCCCCCCCCCCCCCCCCCCCC(C(=O)[O-])C(=O)SCCNC(=O)CCNC(=O)[C@H](O)C(C)(C)COP(=O)([O-])OP(=O)([O-])OC[C@H]1O[C@@H](n2cnc3c(N)ncnc32)[C@H](O)[C@@H]1OP(=O)([O-])[O-]; InChIKey VUYDEKMWDHLSSI-RVNPWDOLSA-I

Synonyms: 2-carboxy-cerotoyl-CoA; 2-carboxycerotoyl-CoA; 2-carboxyhexacosanoyl-CoA

MetaCyc CPD1G-332; ChEBI 83578

Formed in:
- H2O [inside] + ATP [inside] + 2-carboxyl-cerotoyl-CoA [inside] => ADP [inside] + Phosphate [inside] + H+ [outside] + 2-carboxyl-cerotoyl-CoA [outside] (rxn27597, EC 3.6.3.47)
- ATP + H2CO3 + cerotoyl-CoA <=> ADP + Phosphate + H+ + 2-carboxyl-cerotoyl-CoA (rxn48332)
Consumed in:
- H+ + CPD1G-124 + 2-carboxyl-cerotoyl-CoA <=> CoA + AMP + 2-carboxyl-cerotoyl-pks13 + alpha-meroacyl-pks13 (rxn26579, EC 2.1.1.-)
- CPD1G-252 + 2-carboxyl-cerotoyl-CoA <=> CoA + AMP + 2-carboxyl-cerotoyl-pks13 + trans-methoxy-meroacyl-pks13 (rxn26614, EC 2.1.1.-)
- H+ + 2-carboxyl-cerotoyl-CoA + CPD1G-360 <=> CoA + AMP + 2-carboxyl-cerotoyl-pks13 + cis-keto-meroacyl-pks13 (rxn26615, EC 2.1.1.-)
- 2-carboxyl-cerotoyl-CoA + CPD1G-408 <=> CoA + AMP + 2-carboxyl-cerotoyl-pks13 + trans-keto-meroacyl-pks13 (rxn26616, EC 2.1.1.-)
- H+ + 2-carboxyl-cerotoyl-CoA => CO2 + cerotoyl-CoA (rxn26656, EC 6.4.1.3)
- H+ + CPD1G-204 + 2-carboxyl-cerotoyl-CoA <=> CoA + AMP + 2-carboxyl-cerotoyl-pks13 + cis-methoxy-meroacyl-pks13 (rxn26725, EC 2.1.1.-)
- H+ + RH + CPD1G-204 + 2-carboxyl-cerotoyl-CoA <=> CoA + CO2 + AMP + 3-oxo-C85-cis-methoxy-mycolate-pks13 (rxn40798)
- H+ + RH + 2-carboxyl-cerotoyl-CoA + CPD1G-408 <=> CoA + CO2 + AMP + 3-oxo-C87-trans-keto-mycolate-pks13 (rxn44322)
- H+ + RH + CPD1G-252 + 2-carboxyl-cerotoyl-CoA <=> CoA + CO2 + AMP + 3-oxo-C86-trans-methoxy-mycolate-pks13 (rxn44654)
- H+ + RH + 2-carboxyl-cerotoyl-CoA + CPD1G-360 <=> CoA + CO2 + AMP + 3-oxo-C86-cis-keto-mycolate-pks13 (rxn46526)
- H+ + RH + CPD1G-124 + 2-carboxyl-cerotoyl-CoA <=> CoA + CO2 + AMP + 3-oxo-C78-alpha-mycolate-pks13 (rxn46645)